NAD(+) biosynthesis in Pseudomonas putida (strain ATCC 700007 / DSM 6899 / JCM 31910 / BCRC 17059 / LMG 24140 / F1)

Class: Cofactor biosynthesis

Sub-pathway: NAD(+) from deamido-NAD(+) (ammonia route)
Step 1 of 1: NH(3)-dependent NAD(+) synthetase, gene nadE (Pput_4747), UniProt A5W9Q7, EC 6.3.1.5
  deamido-NAD(+) + NH4(+) + ATP = AMP + diphosphate + NAD(+) + H(+) [RHEA:21188]
  Function: Catalyzes the ATP-dependent amidation of deamido-NAD to form NAD. Uses ammonia as a nitrogen source.
  Evidence for the pathway: by sequence model

Sub-pathway: nicotinate D-ribonucleotide from nicotinate
Step 1 of 1: Nicotinate phosphoribosyltransferase, gene pncB (Pput_4746), UniProt A5W9Q6, EC 6.3.4.21
  5-phospho-alpha-D-ribose 1-diphosphate + nicotinate + ATP + H2O = nicotinate beta-D-ribonucleotide + ADP + phosphate + diphosphate [RHEA:36163]
  Evidence for the pathway: by sequence model

Sub-pathway: quinolinate from iminoaspartate
Step 1 of 1: Quinolinate synthase, gene nadA (Pput_1260), UniProt A5VZW1, EC 2.5.1.72
  iminosuccinate + dihydroxyacetone phosphate => quinolinate + phosphate + 2 H2O + H(+) [RHEA:25888]
  Cofactors: [4Fe-4S] cluster
  Location: Cytoplasm
  Function: Catalyzes the condensation of iminoaspartate with dihydroxyacetone phosphate to form quinolinate.
  Evidence for the pathway: by sequence model
